Phosphoenolpyruvate carboxykinase, cytosolic [GTP] (PCK1, UniProt P35558)

Organism: Homo sapiens
Cofactors: Manganese
EC: 4.1.1.32

Function
Catalyzes the conversion of oxaloacetate (OAA) to phosphoenolpyruvate (PEP), the rate-limiting step in the metabolic pathway that produces glucose from lactate and other precursors derived from the citric acid cycle.

Reactions catalysed
Guanosine triphosphate + Oxalacetic acid <=> Guanosine diphosphate + Phosphoenolpyruvic acid + Carbon dioxide